Ortholog: single-stranded-DNA-specific exonuclease
KEGG ortholog K07462
Symbol: recJ
EC: 3.1.-.-

Pathways:
Base excision repair (map03410)
Mismatch repair (map03430)
Homologous recombination (map03440)

Functional classification:
KEGG Orthology (KO) > Brite Hierarchies > Protein families: genetic information processing > DNA repair and recombination proteins
DNA repair and recombination proteins > Prokaryotic type > SSBR (single strand breaks repair) > BER (base exicision repair) > RecJ
DNA repair and recombination proteins > Prokaryotic type > DSBR (double strand breaks repair) > HR (homologous recombination) > RecFOR pathway proteins
DNA repair and recombination proteins > Prokaryotic type > DSBR (double strand breaks repair) > NHEJ (non-homologous end-joining) > SHDIR (short-homology-dependent illegitimate recombination) > RecET pathway

Genes in model organisms:
Escherichia coli K-12 MG1655: recJ
Bacillus subtilis subsp. subtilis 168: yorK, recJ
Pseudomonas aeruginosa PAO1: recJ
Synechocystis sp. PCC 6803: recJ

Cross-references:
COG: COG0608

References:
Lovett ST and Kolodner RD. Identification and purification of a single-stranded-DNA-specific exonuclease encoded by the recJ gene of Escherichia coli. Proc Natl Acad Sci U S A 86:2627-31 (1989) PMID:2649886
Han ES et al. RecJ exonuclease: substrates, products and interaction with SSB. Nucleic Acids Res 34:1084-91 (2006) doi:10.1093/nar/gkj503
